Ortholog: 2-dehydro-3-deoxyphosphogluconate aldolase / (4S)-4-hydroxy-2-oxoglutarate aldolase
KEGG ortholog K01625
Symbol: eda
EC: 4.1.2.14, 4.1.3.42

## Reactions catalysed
4-Hydroxy-2-oxoglutarate <=> Pyruvate + Glyoxylate (R00470)
2-Dehydro-3-deoxy-6-phospho-D-gluconate <=> D-Glyceraldehyde 3-phosphate + Pyruvate (R05605)

## Pathways
Pentose phosphate pathway (map00030)
Glyoxylate and dicarboxylate metabolism (map00630)
Metabolic pathways (map01100)
Microbial metabolism in diverse environments (map01120)
Carbon metabolism (map01200)

## Modules
Entner-Doudoroff pathway, glucose-6P => glyceraldehyde-3P + pyruvate (M00008)
Glucuronate degradation, glucuronate => pyruvate + glyceraldehyde-3P (M00061)
Semi-phosphorylative Entner-Doudoroff pathway, gluconate => glycerate-3P (M00308)
Galacturonate degradation, bacteria, galacturonate => pyruvate + glyceraldehyde-3P (M00631)

## Functional classification
Enzymes > 4. Lyases > 4.1  Carbon-carbon lyases > 4.1.2  Aldehyde-lyases > 4.1.2.14  2-dehydro-3-deoxy-phosphogluconate aldolase
Enzymes > 4. Lyases > 4.1  Carbon-carbon lyases > 4.1.3  Oxo-acid-lyases > 4.1.3.42  (4S)-4-hydroxy-2-oxoglutarate aldolase

## Genes in model organisms
Escherichia coli K-12 MG1655: eda
Bacillus subtilis subsp. subtilis 168: kdgA
Pseudomonas aeruginosa PAO1: PA3131, PA3181
Synechocystis sp. PCC 6803: eda

## Cross-references
COG: COG0800
GO: 0008675

## References
Patil RV and Dekker EE. Cloning, nucleotide sequence, overexpression, and inactivation of the Escherichia coli 2-keto-4-hydroxyglutarate aldolase gene. J Bacteriol 174:102-7 (1992) PMID:1339418
